HLA-DOB (Homo sapiens): relations recorded in Comparative Toxicogenomics Database

HLA-DOB is affected by aldehyde [PMID 25014914]; benzo[a]pyrene [PMID 27901495, 35870112]; hydralazine [PMID 17183730]; meropenem [PMID 25811541]; mifepristone [PMID 17584828]; nickel atom [PMID 24768652, 25583101]; trimethoprim [PMID 25811541]; valproic acid [PMID 17183730].